YJR056C (SGD:S000003817)
Organism: Saccharomyces cerevisiae S288C
Type: Gene Ontology causal activity model

Annotated activities:
- YJR056C has no recorded biological process [GO_REF:0000015]
- YJR056C has no recorded molecular function [GO_REF:0000015]
Other statements:
- YJR056C (located in cytoplasm) [PMID 14562095]
- YJR056C (located in nucleus) [PMID 14562095]